Pathway figure: Complement Membrane Attack Complex
Paper: Complement Membrane Attack Complex. Catherine B. Xie, et al. Am J Pathol. 2020 Jun;190(6):1138-1150. PMC7280757, F3
Possible Homo sapiens genes, matched automatically to the figure's text: RELA, RELB, NLRP3, GSDMD, CCL20, CCL5, ICAM1, VCAM1, ZFYVE21, SMURF2, CD4, IL16

Caption: Internalized membrane attack complexes (MACs) activate interferon-γ (IFN-γ)–primed human endothelial cells (ECs) by a MAC/endosomal NF-κB–inducing kinase (NIK)/nucleotide-binding oligomerization domain-like receptor (NLR) family pyrin domain containing three (NLRP3) inflammasome/IL-1 signaling pathways and increase their ability to recruit and activate alloreactive T cells. Antibody-mediated complement activation leads to MAC deposition on the surface of IFN-γ–primed human ECs. MAC is internalized by a clathrin-mediated endocytosis and delivered to Ras-related protein Rab5+ endosomes. The Rab5/zinc finger FYVE-type containing 21 (ZFYVE21)/SMAD–specific E3 ubiquitin protein ligase 2 (SMURF2)/phosphorylated Akt signaling pathway modifies the phosphoinositide composition of Rab5+MAC+ endosomes, which recruit and stabilize mitogen-activated protein kinase kinase kinase 14 [alias NF-κB–inducing kinase (NIK)], preventing its tumor necrosis factor receptor–associated factor 3–mediated polyubiquitinylation. Endosomal NIK activates noncanonical NF-κB signaling to synthesize pro–IL-1β and the assembly of an NLRP3 inflammasome that processes and secretes mature IL-1β and IL-18. IL-1β feeds back on the ECs to induce proinflammatory genes through a canonical NF-κB pathway that increases the capacity of the ECs to activate alloreactive CD4+ T effect or memory cells. IL-18 selectively expands alloreactive peripheral helper T cells, an IL-21–producing T-cell subset. ASC, apoptosis-associated Speck-like protein containing CARD; CCL5, chemokine (C-C motif) ligand 5; CCL20, chemokine (C-C motif) ligand 20; GSDMD, gasdermin D; ICAM-1, intercellular adhesion molecule 1; MHC, major histocompatibility complex; VCAM-1, vascular cell adhesion molecule 1.
